Diuron
Carassius auratus, Comparative Toxicogenomics Database, MeSH D004237

Diuron results in decreased activity of protein:
- ACHE (PMID 11023689)
